MNXR150728: reaction in the MetaNetX namespace

Reaction: (+)-artemisinic alcohol (MNXM10742) + a reduced flavin (MNXM728238) + O2 (MNXM735438) = an oxidized flavin (MNXM729100) + (+)-artemisinic aldehyde (MNXM8320) + 2 H2O (WATER)
Not balanced or not checked.
Compounds:
- (+)-artemisinic alcohol (MNXM10742; chebi:64783), C15H24O, charge 0, SMILES C=C(CO)[C@@H]1CC[C@@H](C)[C@@H]2CCC(C)=C[C@@H]21
- a reduced flavin (MNXM728238; chebi:62787), C12H11N4O2*, charge 0, SMILES [*]N1C2=CC(C)=C(C)C=C2NC2=C1NC(=O)NC2=O
- O2 (MNXM735438; chebi:15379), O2, charge 0, SMILES O=O
- an oxidized flavin (MNXM729100; chebi:60531), C12H8N4O2*, charge -1, SMILES [*]N1C2=CC(C)=C(C)C=C2N=C2C(=O)[N-]C(=O)N=C21
- (+)-artemisinic aldehyde (MNXM8320; chebi:64688), C15H22O, charge 0, SMILES C=C(C=O)[C@@H]1CC[C@@H](C)[C@@H]2CCC(C)=C[C@@H]21
- H2O (WATER; mnx:WATER), H2O, charge 0, SMILES [H]O[H]

The same reaction in each source database:
- MetaCyc RXN-8051: artemisinic alcohol + dioxygen + a reduced [NADPH-hemoprotein reductase] => artemisinic aldehyde + 2 H2O + an oxidized [NADPH-hemoprotein reductase]
